Reaction: Pectin + H2O <-> Methanol + Pectate (SABIO-RK)

Erwinia chrysanthemi: pectinesterase (EC 3.1.1.11), pemA (P0C1A8). Source: Molecular basis of the activity of the phytopathogen pectin methylesterase (PMID 17717531).
  H2O + Pectin => Methanol + Pectate; rate law Michaelis-Menten; recombinant; pH 7, 30 °C; Km(Pectin) 0.00013 ± 2e-05 M, kcat 450 ± 12 s^-1, concentration(unknown compound) 0.0005 mg/ml, kcat/Km(Pectin) 3.462e+06 M^-1 s^-1
  H2O + Pectin => Pectate + Methanol
  H2O + Pectin => Methanol + Pectate
  Pectin + H2O => Methanol + Pectate
  Pectin + H2O => Pectate + Methanol
Solanum lycopersicum: pectinesterase (EC 3.1.1.11). Source: Effects of cryostabilizers, low temperature, and freezing on the kinetics of the pectin methylesterase-catalyzed de-esterification of pectin (PMID 15769169).
  H2O + Pectin => Methanol + Pectate; rate law Michaelis-Menten; pH 7.5, 25 °C; concentration(Pectin) 3.5 mg/ml, Km(Pectin) 4.63 ± 0.82 mg/ml, Vmax 3.17e-06 ± 2.5e-07 M s^-1
  H2O + Pectin => Methanol + Pectate; rate law Michaelis-Menten; pH 7.5, -4.5 °C; Km(Pectin) 4.81 ± 1.88 mg/ml, concentration(Pectin) 3.5 mg/ml, Vmax 4.08e-07 ± 8e-09 M s^-1
  H2O + Pectin => Methanol + Pectate; rate law Michaelis-Menten; pH 7.5, -4.5 °C; concentration(Pectin) 3.5 mg/ml, Km(Pectin) 3.53 ± 0.74 mg/ml, Vmax 2.2e-07 ± 2e-08 M s^-1